Pathway: protoheme biosynthesis
Organism: Sodalis glossinidius (strain morsitans)

Class: Porphyrin-containing compound metabolism

Sub-pathway: protoheme from protoporphyrin-IX
Step 1 of 1: Ferrochelatase, gene hemH (SG0694), UniProt Q2NV56, EC 4.98.1.1
  heme b + 2 H(+) = protoporphyrin IX + Fe(2+) [RHEA:22584]
  Location: Cytoplasm
  Evidence for the pathway: by sequence model
